HS2ST1: pathway-derived functional interactions
Reactome functional interaction network. Organism: Homo sapiens.

- HS2ST1 acts on [catalysis] AGRN, GPC1, GPC2, GPC3, GPC4, GPC5, GPC6, HSPG2, SDC1, SDC2, SDC3, SDC4.